Organism: Mus musculus
Source: MouseCyc (gene list; steps from MetaCyc)

Reaction steps:
1. stearoyl-CoA + 2 ferrocytochrome b5 + dioxygen + 2 H+ => oleoyl-CoA + 2 ferricytochrome b5 + 2 H2O (EC 1.14.19.1)
2. oleoyl-CoA + H2O => H+ + oleate + coenzyme A (EC 3.1.2.2)

Genes (7): Scd2, Scd1, Cyb5a, Fads2, Scd4, Fads3, Fads1

The pathway described above is: oleate biosynthesis II (animals)

Identifier: PWY-5996
Pathway class: Oleate Biosynthesis
Linked pathways: stearoyl-CoA -> stearate biosynthesis
Expected taxonomic range: Opisthokonta

Summary (from the reference record of this pathway):
Unsaturated fatty acids are essential for all eukaryotes; they are key components of cellular membranes and are used for energy storage. While most eukaryotes can synthesize polyunsaturated fatty acids, Saccharomyces cerevisiae can only form monounsaturated fatty acids, primarily palmitoleate (16:l) and oleate (18:1) (palmitoleate biosynthesis and oleate biosynthesis). 

The monounsaturated fatty acids, palmitoleate (16:l) and oleate (18:1) are formed by the introduction of a single carbon - carbon double bond into the saturated fatty acyl-CoA, palmitoyl and stearoyl-CoA, respectively. OLE1 encodes the sole S. cerevisiae delta-9 fatty acid desaturase, an ER membrane-bound protein that is required for the production of monounsaturated fatty acids [PMID 1978720]. Ole1p catalyzes the formation of a double bond between carbons 9 and 10 (denoted by delta-9) in the cis configuration. Other fungi and eukaryotes have additional fatty acid desaturases that can produce double bonds in the delta12 and delta15 position. 

The Ole1p sequence is similar to homologs in rat and human (SCD1) over the majority of the protein, including a cluster of histidine residues that coordinate the binding of a diiron-oxo prosthetic group within the catalytic site (reviewed in [PMID 16920014]). The rat and yeast proteins are similar enough that exogenously expressed rat protein can rescue an ole1 null mutant [PMID 1978720]. However, Ole1p has an additional C-terminal, 113 amino acid extension (relative to the rat protein), which encodes a cytochrome b5-like domain not found in mammalian desaturases. In animal cells, cytochrome b5 is thought to be the electron donor for fatty acid desaturation. In contrast, the yeast cytochrome b5 (Cyb5) is dispensable for the synthesis of unsaturated fatty acids because Ole1p contains inherent electron donor activity. The rat protein is unable to rescue an ole1 cyb5 double mutant [PMID 8530368].

OLE1 is highly regulated at the levels of both transcription and mRNA stability (reviewed in [PMID 16920014] and [PMID 17087771]). OLE1 transcription is decreased in response to high fatty acid levels [PMID 2687232, 1556107] and increased in response to low oxygen [PMID 10318903] and low temperature [PMID 11855848]. Much of the transcriptional regulation is mediated by two homologous ER membrane-bound transcription factors, Spt23p and Mga2p. In response to stimuli, both Spt23p and Mga2p are activated by ubiquitin-dependent processing into their soluble forms, and then targeted to the nucleus [PMID 9927444, 11007476, 11557770]. Independent of the transcriptional regulation, OLE1 mRNA is also stabilized under fatty acid free conditions and destabilized when fatty acids are added to the growth medium [PMID 8824209]. Mga2p, but not Spt23p, contributes to the regulation of OLE1 mRNA stability [PMID 15220333].
